Nicotine
Saimiri, Comparative Toxicogenomics Database, MeSH D009538

Effects on cell and tissue processes:
- Dronabinol inhibits the reaction [Nicotine results in increased saliva secretion], in Mouth (PMID 32561684)
- methanandamide inhibits the reaction [Nicotine results in increased saliva secretion], in Mouth (PMID 32561684)
- Nicotine results in increased saliva secretion, in Mouth (PMID 32561684)
